Curated chemical-gene interactions, Comparative Toxicogenomics Database
Organism: Mus musculus

The compound results in increased activity of protein:
- Rac1 (PMID 37270087)

Effects on cell and tissue processes:
- the compound results in increased positive regulation of cell migration, in Macrophages, Cell Line (PMID 37270087)

Compound: O,O-dimethyl phosphorodithioate (MeSH C040339)
